Pathway figure: Endoplasmic reticulum stress in disorders of myelinating cells
Paper: Endoplasmic reticulum stress in disorders of myelinating cells. Wensheng Lin, et al. Nat Neurosci. ;12(4):379-385. PMC2697061, F2
Possible Homo sapiens genes, matched automatically to the figure's text: ATF6, EIF2A, XBP1, ATF4

Caption: ER stress triggers PERK dimerization and auto-phosphorylation. Activated PERK attenuates protein biosynthesis by phosphorylating eIF2α. Phosphorylated eIF2α also activates transcription factor ATF4, which enhances the stress-induced expression of numerous cytoprotective genes. Additionally, ATF4 increases the expression of CHOP, which induces GADD34 expression. GAAD34 binds to PP1 and forms the GADD34-PP1 complex that specifically dephosphorylates eIF2α. ER stress also triggers IRE1dimerization and auto-phosphorylation. Activation of IRE1 initiates the splicing of XBP1 mRNA, producing an active transcription factor sXBP-1. Additionally, ATF6 becomes an active transcription factor by transiting to the Golgi complex, where it is cleaved by the proteases S1P and S2P. The activation of IRE1 signaling and the cleavage of ATF6 promote ER expansion and the expression of ER-localized chaperones. In multicellular organisms, if these adaptive responses are not sufficient to resolve the folding problems in the ER, the UPR will trigger an apoptotic program, such as activation of caspase 12 or CHOP, to eliminate the cells.
